Organism: Homo sapiens

Regulation collected from pathway and interaction resources:
[this gene product] ([this gene product]) activates [this gene product] [HINT, SIGNOR; PMID 38229400, 18694936]
Transcription factors without a cited paper, each regulates transcription of [this gene product]: CEBPA, EGR1 [PAZAR, RegNetwork, TRED, DoRothEA confidence A]
Transcription factors without a cited paper, each induces transcription of [this gene product]: CTCF [ORegAnno, PAZAR, DoRothEA confidence A]
Binding partners, no direction known: NCK1 [DOMINO, SPIKE; PMID 17474147]; PIK3R1 [DOMINO, SPIKE; PMID 17474147]; PLCG1 [DOMINO, InnateDB, SPIKE; PMID 17474147]

Intercellular roles and location: ecm, extracellular, intracellular

Target: EPX
Identifier: P11678
Protein name: Eosinophil peroxidase